A lipid-related gene of Rattus norvegicus (LIPID MAPS Proteome Database).

EC Number: 3.1.1.47
Summary: subunit of the brain intracellular platelet-activating factor acetylhydrolase, which is composed of alpha1, alpha2, and beta subunits [RGD, Feb 2006]
Catalytic Activity: 1-alkyl-2-acetyl-sn-glycero-3-phosphocholine + H(2)O = 1-alkyl-sn-glycero-3-phosphocholine + acetate.
Function: Inactivates paf by removing the acetyl group at the sn-2 position. This is a catalytic subunit. Plays an important role during the development of brain.
Similarity: Belongs to the 'GDSL' lipolytic enzyme family. Platelet-activating factor acetylhydrolase IB beta/gamma subunits subfamily
Similarity: Belongs to the 'GDSL' lipolytic enzyme family. Platelet-activating factor acetylhydrolase IB beta/gamma subunits subfamily. {ECO:0000305}.
Subcellular Location: Cytoplasm .
Subcellular Location: Cytoplasm {ECO:0000250}.
Subunit: Cytosolic PAF-AH IB is formed of three subunits of 45 kDa (alpha), 30 kDa (beta) and 29 kDa (gamma). The catalytic activity of the enzyme resides in the beta and gamma subunits, whereas the alpha subunit has regulatory activity. Trimer formation is not essential for the catalytic activity.
Tissue Specificity: Expressed in brain, spleen, lung, liver, kidney and testis. Not expressed in heart and skeletal muscle.
KEGG pathways: Ether lipid metabolism; Metabolic pathways
GO function: 1-alkyl-2-acetylglycerophosphocholine esterase activity (IEA); platelet-activating factor acetyltransferase activity (TAS); protein heterodimerization activity (IPI)
GO process: brain development (IEP); lipid catabolic process (IEA); spermatogenesis (IEA)
GO component: cytosol (IDA); extracellular vesicular exosome (IEA)
Domains: SGNH_hydro-type_esterase_dom

Name of this entry: Pafah1b3, platelet-activating factor acetylhydrolase 1b, catalytic subunit 3 (Rattus norvegicus).